TRIP13: pathway-derived functional interactions
Reactome functional interaction network. Organism: Homo sapiens.

- TRIP13 is acted on by [expression control] E2F1, GABPA, MYC.